# Indenolol hydrochloride (JP18)
KEGG drug D01958

[Properties]
Formula: C15H21NO2. HCl
Exact mass: 283.1339
Mol weight: 283.7937

[Efficacy]
Antiarrhythmic, Antihypertensive, Vasodilator, beta-Adrenergic receptor antagonist

[Targets]
ADRB1
ADRB2

[Pathways of the targets]
Calcium signaling pathway (hsa04020)
cGMP-PKG signaling pathway (hsa04022)
cAMP signaling pathway (hsa04024)
Neuroactive ligand-receptor interaction (hsa04080)
Adrenergic signaling in cardiomyocytes (hsa04261)

[Class]
Cardiovascular agent
DG01466  Adrenergic receptor antagonist
DG01464  beta-Adrenergic receptor antagonist (Beta blocker)
DG01653  Antiarrhythmics
DG01806  Class II antiarrhythmic agent

[Classification]
Drug groups > Cardiovascular agent > DG01466  Adrenergic receptor antagonist > DG01464  beta-Adrenergic receptor antagonist (Beta blocker) > DG01323  Indenolol
Drug groups > Cardiovascular agent > DG01653  Antiarrhythmics > DG01806  Class II antiarrhythmic agent > DG01323  Indenolol
Target-based classification of drugs > G Protein-coupled receptors > Rhodopsin family > Adrenaline > ADRB1
Target-based classification of drugs > G Protein-coupled receptors > Rhodopsin family > Adrenaline > ADRB2
Drugs listed in the Japanese Pharmacopoeia > Chemicals

[Comment]
Chemical structure group: DG01323

[Cross-references]
CAS: 81789-85-7
PubChem: 7849020
LigandBox: D01958
NIKKAJI: J2.222.735A
